Organism: Saccharomyces cerevisiae S288C
Source: Saccharomyces Genome Database (part 1 of 2)

Targets (433):
- YNCB0013W (tQ(UUG)B), tRNA-Gln: microarray RNA expression level
- FUN14 (YAL008W), Fun14p: chromatin immunoprecipitation-chip, cellular response to heat
- CYS3 (YAL012W), cystathionine gamma-lyase CYS3: chromatin immunoprecipitation-chip, cellular response to heat
- FUN30 (YAL019W), DNA-dependent ATPase FUN30: chromatin immunoprecipitation-chip, cellular response to heat
- FUN26 (YAL022C), nucleoside transmembrane transporter FUN26: chromatin immunoprecipitation-chip, cellular response to heat
- LTE1 (YAL024C), mitotic regulator LTE1: chromatin immunoprecipitation-chip, cellular response to heat
- GIP4 (YAL031C), protein phosphatase regulator GIP4: chromatin immunoprecipitation-chip, cellular response to heat
- CLN3 (YAL040C), cyclin CLN3: chromatin immunoprecipitation-chip, cellular response to heat
- MST28 (YAR033W), DUP240 family protein MST28: chromatin immunoprecipitation-chip, cellular response to heat
- FLO1 (YAR050W), flocculin FLO1: chromatin immunoprecipitation-chip, cellular response to heat
- HTA2 (YBL003C), histone H2A: chromatin immunoprecipitation-chip, cellular response to heat
- YBL028C, ribosome biogenesis protein: chromatin immunoprecipitation-chip, cellular response to heat
- IAI11 (YBL059W), Iai11p: chromatin immunoprecipitation-chip, cellular response to heat
- YEL1 (YBL060W), Arf family guanine nucleotide exchange factor YEL1: chromatin immunoprecipitation-chip, cellular response to heat
- SEF1 (YBL066C), Sef1p: chromatin immunoprecipitation-chip, cellular response to heat
- YBL071C-B, uncharacterized protein: chromatin immunoprecipitation-chip, cellular response to heat
- ATG8 (YBL078C), ubiquitin-like protein ATG8: chromatin immunoprecipitation-chip, cellular response to heat
- DSF2 (YBR007C), Dsf2p: chromatin immunoprecipitation-chip, cellular response to heat
- FUR4 (YBR021W), uracil permease: chromatin immunoprecipitation-chip, cellular response to heat
- CHS3 (YBR023C), chitin synthase CHS3: chromatin immunoprecipitation-chip, cellular response to heat
- CHS2 (YBR038W), chitin synthase CHS2: chromatin immunoprecipitation-chip, cellular response to heat
- ATP3 (YBR039W), F1F0 ATP synthase subunit gamma: chromatin immunoprecipitation-chip, cellular response to heat
- RPS11B (YBR048W), 40S ribosomal protein uS17 RPS11B: chromatin immunoprecipitation-chip, cellular response to heat
- BAP2 (YBR068C), branched-chain amino acid permease BAP2: chromatin immunoprecipitation-chip, cellular response to heat
- OPY1 (YBR129C), Opy1p: chromatin immunoprecipitation-chip, cellular response to heat
- SHE3 (YBR130C), She3p: chromatin immunoprecipitation-chip, cellular response to heat
- CCZ1 (YBR131W), Ccz1p: chromatin immunoprecipitation-chip, cellular response to heat
- ARA1 (YBR149W), D-arabinose 1-dehydrogenase (NAD(P)(+)) ARA1: chromatin immunoprecipitation-chip, cellular response to heat
- SMY2 (YBR172C), Smy2p: chromatin immunoprecipitation-chip, cellular response to heat
- FZO1 (YBR179C), mitofusin: chromatin immunoprecipitation-chip, cellular response to heat
- YBR221W-A, uncharacterized protein: chromatin immunoprecipitation-chip, cellular response to heat
- ABD1 (YBR236C), mRNA (guanine-N7)-methyltransferase: chromatin immunoprecipitation-chip, cellular response to heat
- GPX2 (YBR244W), glutathione peroxidase GPX2: chromatin immunoprecipitation-chip, cellular response to heat
- RGD1 (YBR260C), GTPase-activating protein RGD1: chromatin immunoprecipitation-chip, cellular response to heat
- GBP2 (YCL011C), single-stranded telomeric DNA-binding/mRNA-binding protein: chromatin immunoprecipitation-chip, cellular response to heat
- HIS4 (YCL030C), trifunctional histidinol dehydrogenase/phosphoribosyl-AMP cyclohydrolase/phosphoribosyl-ATP diphosphatase: chromatin immunoprecipitation-chip, cellular response to heat
- MXR2 (YCL033C), peptide-methionine (R)-S-oxide reductase: chromatin immunoprecipitation-chip, cellular response to heat
- HSP30 (YCR021C), Hsp30p: microarray RNA expression level
- ELO2 (YCR034W), fatty acid elongase ELO2: chromatin immunoprecipitation-chip, cellular response to heat
- RSC6 (YCR052W), Rsc6p: chromatin immunoprecipitation-chip, cellular response to heat
- SSK22 (YCR073C), mitogen-activated protein kinase kinase kinase SSK22: chromatin immunoprecipitation-chip, cellular response to heat
- OSH2 (YDL019C), oxysterol-binding protein related protein OSH2: chromatin immunoprecipitation-chip, cellular response to heat
- NAT1 (YDL040C), peptide alpha-N-acetyltransferase complex A subunit NAT1: chromatin immunoprecipitation-chip, cellular response to heat
- STP4 (YDL048C), Stp4p: chromatin immunoprecipitation-chip, cellular response to heat
- RPL31A (YDL075W), 60S ribosomal protein eL31 RPL31A: chromatin immunoprecipitation-chip, cellular response to heat
- RPL13A (YDL082W), 60S ribosomal protein eL13 RPL13A: chromatin immunoprecipitation-chip, cellular response to heat
- RAM1 (YDL090C), protein farnesyltransferase: chromatin immunoprecipitation-chip, cellular response to heat
- UBX3 (YDL091C), clathrin-mediated endocytosis regulator UBX3: chromatin immunoprecipitation-chip, cellular response to heat
- GET3 (YDL100C), guanine nucleotide exchange factor GET3: chromatin immunoprecipitation-chip, cellular response to heat
- NSE4 (YDL105W), Smc5-Smc6 complex subunit NSE4: chromatin immunoprecipitation-chip, cellular response to heat
- PHO2 (YDL106C), Pho2p: chromatin immunoprecipitation-chip, cellular response to heat
- YFH1 (YDL120W), ferroxidase: chromatin immunoprecipitation-chip, cellular response to heat
- SNA4 (YDL123W), Sna4p: chromatin immunoprecipitation-chip, cellular response to heat
- CDC48 (YDL126C), AAA family ATPase CDC48: chromatin immunoprecipitation-chip, cellular response to heat
- RPP1B (YDL130W), ribosomal protein P1 RPP1B: chromatin immunoprecipitation-chip, cellular response to heat
- YDL159W-A, uncharacterized protein: chromatin immunoprecipitation-chip, cellular response to heat
- SFA1 (YDL168W), bifunctional alcohol dehydrogenase/S-(hydroxymethyl)glutathione dehydrogenase: chromatin immunoprecipitation-chip, cellular response to heat
- GGC1 (YDL198C), Ggc1p: chromatin immunoprecipitation-chip, cellular response to heat
- YCX1 (YDL206W), Ycx1p: chromatin immunoprecipitation-chip, cellular response to heat
- HBT1 (YDL223C), Hbt1p: chromatin immunoprecipitation-chip, cellular response to heat
- WHI4 (YDL224C), Whi4p: chromatin immunoprecipitation-chip, cellular response to heat
- GCS1 (YDL226C), GTPase-activating protein GCS1: chromatin immunoprecipitation-chip, cellular response to heat
- NTH1 (YDR001C), alpha,alpha-trehalase NTH1: chromatin immunoprecipitation-chip, cellular response to heat
- LYS14 (YDR034C), Lys14p: chromatin immunoprecipitation-chip, cellular response to heat
- BAP3 (YDR046C), amino acid transporter BAP3: chromatin immunoprecipitation-chip, cellular response to heat
- OCA6 (YDR067C), protein-tyrosine-phosphatase: chromatin immunoprecipitation-chip, cellular response to heat
- AFR1 (YDR085C), Afr1p: chromatin immunoprecipitation-chip, cellular response to heat
- TVP15 (YDR100W), Tvp15p: chromatin immunoprecipitation-chip, cellular response to heat
- ARX1 (YDR101C), putative hydrolase: chromatin immunoprecipitation-chip, cellular response to heat
- PDS1 (YDR113C), securin: chromatin immunoprecipitation-chip, cellular response to heat
- TAF12 (YDR145W), Taf12p: chromatin immunoprecipitation-chip, cellular response to heat
- KGD2 (YDR148C), dihydrolipoyl transsuccinylase: chromatin immunoprecipitation-chip, cellular response to heat
- NUM1 (YDR150W), Num1p: chromatin immunoprecipitation-chip, cellular response to heat
- ENT5 (YDR153C), Ent5p: chromatin immunoprecipitation-chip, cellular response to heat
- HSP42 (YDR171W), heat shock protein HSP42: chromatin immunoprecipitation-chip, cellular response to heat
- RSM24 (YDR175C), mitochondrial 37S ribosomal protein mS35 RSM24: chromatin immunoprecipitation-chip, cellular response to heat
- NGG1 (YDR176W), histone acetyltransferase NGG1: chromatin immunoprecipitation-chip, cellular response to heat
- YDR182W-A, uncharacterized protein: chromatin immunoprecipitation-chip, cellular response to heat
- CPP2 (YDR210W), cysteine-rich palmitoylated domain-containing protein CPP2: chromatin immunoprecipitation-chip, cellular response to heat
- UPC2 (YDR213W), Upc2p: chromatin immunoprecipitation-chip, cellular response to heat
- PRP28 (YDR243C), mRNA splicing protein PRP28: chromatin immunoprecipitation-chip, cellular response to heat
- TRS23 (YDR246W), TRAPP subunit TRS23: chromatin immunoprecipitation-chip, cellular response to heat
- DIN7 (YDR263C), exodeoxyribonuclease DIN7: chromatin immunoprecipitation-chip, cellular response to heat
- RNH202 (YDR279W), Rnh202p: chromatin immunoprecipitation-chip, cellular response to heat
- ATP5 (YDR298C), F1F0 ATP synthase subunit 5: chromatin immunoprecipitation-chip, cellular response to heat
- PRO1 (YDR300C), glutamate 5-kinase: chromatin immunoprecipitation-chip, cellular response to heat
- TRR1 (YDR353W), thioredoxin-disulfide reductase TRR1: chromatin immunoprecipitation-chip, cellular response to heat
- YDR444W, putative hydrolase: chromatin immunoprecipitation-chip, cellular response to heat
- UTP6 (YDR449C), snoRNA-binding rRNA-processing protein UTP6: chromatin immunoprecipitation-chip, cellular response to heat
- HEH2 (YDR458C), Heh2p: chromatin immunoprecipitation-chip, cellular response to heat
- RPL27B (YDR471W), 60S ribosomal protein eL27 RPL27B: chromatin immunoprecipitation-chip, cellular response to heat
- PHO8 (YDR481C), alkaline phosphatase PHO8: chromatin immunoprecipitation-chip, cellular response to heat
- SAM2 (YDR502C), methionine adenosyltransferase SAM2: chromatin immunoprecipitation-chip, cellular response to heat
- PSP1 (YDR505C), Psp1p: chromatin immunoprecipitation-chip, cellular response to heat
- FPR2 (YDR519W), peptidylprolyl isomerase family protein FPR2: chromatin immunoprecipitation-chip, cellular response to heat
- PAD1 (YDR538W), phenylacrylic acid decarboxylase PAD1: chromatin immunoprecipitation-chip, cellular response to heat
- IRC22 (YEL001C), Irc22p: chromatin immunoprecipitation-chip, cellular response to heat
- MAK10 (YEL053C), Mak10p: chromatin immunoprecipitation-chip, cellular response to heat
- SDD1 (YEL057C), Sdd1p: chromatin immunoprecipitation-chip, cellular response to heat
- YER010C, bifunctional 4-hydroxy-4-methyl-2-oxoglutarate aldolase/oxaloacetate decarboxylase: chromatin immunoprecipitation-chip, cellular response to heat
- PRP22 (YER013W), DEAH-box ATP-dependent RNA helicase PRP22: chromatin immunoprecipitation-chip, cellular response to heat
- YAT2 (YER024W), carnitine O-acetyltransferase YAT2: chromatin immunoprecipitation-chip, cellular response to heat
- ZRG8 (YER033C), Zrg8p: chromatin immunoprecipitation-chip, cellular response to heat
- CAJ1 (YER048C), Caj1p: chromatin immunoprecipitation-chip, cellular response to heat
- ISD11 (YER048W-A), Isd11p: chromatin immunoprecipitation-chip, cellular response to heat
- YER053C-A, uncharacterized protein: chromatin immunoprecipitation-chip, cellular response to heat
- YER078W-A, uncharacterized protein: chromatin immunoprecipitation-chip, cellular response to heat
- YER079W, uncharacterized protein: chromatin immunoprecipitation-chip, cellular response to heat
- TRP2 (YER090W), anthranilate synthase TRP2: chromatin immunoprecipitation-chip, cellular response to heat
- IES5 (YER092W), Ies5p: chromatin immunoprecipitation-chip, cellular response to heat
- TSC11 (YER093C), TORC2 complex subunit TSC11: chromatin immunoprecipitation-chip, cellular response to heat
- SHC1 (YER096W), Shc1p: chromatin immunoprecipitation-chip, cellular response to heat
- RTT105 (YER104W), Rtt105p: chromatin immunoprecipitation-chip, cellular response to heat
- COM2 (YER130C), Com2p: chromatin immunoprecipitation-chip, cellular response to heat
- YER137C, uncharacterized protein: chromatin immunoprecipitation-chip, cellular response to heat
- COG3 (YER157W), Golgi transport complex subunit COG3: chromatin immunoprecipitation-chip, cellular response to heat
- GRX4 (YER174C), monothiol glutaredoxin GRX4: chromatin immunoprecipitation-chip, cellular response to heat
- PDA1 (YER178W), pyruvate dehydrogenase (acetyl-transferring) subunit E1 alpha: chromatin immunoprecipitation-chip, cellular response to heat
- ISC10 (YER180C), Isc10p: chromatin immunoprecipitation-chip, cellular response to heat
- PUG1 (YER185W), Pug1p: chromatin immunoprecipitation-chip, cellular response to heat
- FET5 (YFL041W), ferroxidase FET5: chromatin immunoprecipitation-chip, cellular response to heat
- OTU1 (YFL044C), ubiquitin-specific protease OTU1: chromatin immunoprecipitation-chip, cellular response to heat
- RGD2 (YFL047W), GTPase-activating protein RGD2: chromatin immunoprecipitation-chip, cellular response to heat
- YFH7 (YFR007W), Yfh7p: chromatin immunoprecipitation-chip, cellular response to heat
- PRE4 (YFR050C), proteasome core particle subunit beta 7: chromatin immunoprecipitation-chip, cellular response to heat
- RET2 (YFR051C), coatomer subunit delta: chromatin immunoprecipitation-chip, cellular response to heat
- ERG4 (YGL012W), delta(24(24(1)))-sterol reductase: chromatin immunoprecipitation-chip, cellular response to heat
- HOP2 (YGL033W), Hop2p: chromatin immunoprecipitation-chip, cellular response to heat
- NPY1 (YGL067W), NAD(+) diphosphatase: chromatin immunoprecipitation-chip, cellular response to heat
- MF(ALPHA)2 (YGL089C), Mf(Alpha)2p: chromatin immunoprecipitation-chip, cellular response to heat
- VPS45 (YGL095C), Vps45p: chromatin immunoprecipitation-chip, cellular response to heat
- TAF6 (YGL112C), TATA-binding protein-associated factor TAF6: chromatin immunoprecipitation-chip, cellular response to heat
- RPS2 (YGL123W), 40S ribosomal protein uS5 RPS2: chromatin immunoprecipitation-chip, cellular response to heat
- PCL10 (YGL134W), Pcl10p: chromatin immunoprecipitation-chip, cellular response to heat
- NUT1 (YGL151W), Nut1p: chromatin immunoprecipitation-chip, cellular response to heat
- DSD1 (YGL196W), D-serine ammonia-lyase DSD1: chromatin immunoprecipitation-chip, cellular response to heat
- MDS3 (YGL197W), Mds3p: chromatin immunoprecipitation-chip, cellular response to heat
- VID30 (YGL227W), glucose-induced degradation complex subunit VID30: chromatin immunoprecipitation-chip, cellular response to heat
- HAP2 (YGL237C), transcription activator HAP2: chromatin immunoprecipitation-chip, cellular response to heat
- RTG2 (YGL252C), Rtg2p: chromatin immunoprecipitation-chip, cellular response to heat
- SNU71 (YGR013W), Snu71p: chromatin immunoprecipitation-chip, cellular response to heat
- YGR017W, uncharacterized protein: chromatin immunoprecipitation-chip, cellular response to heat
- UGA1 (YGR019W), 4-aminobutyrate transaminase: chromatin immunoprecipitation-chip, cellular response to heat
- PRP38 (YGR075C), U4/U6-U5 snRNP complex subunit PRP38: chromatin immunoprecipitation-chip, cellular response to heat
- PAC10 (YGR078C), tubulin-binding prefolding complex subunit PAC10: chromatin immunoprecipitation-chip, cellular response to heat
- TPC1 (YGR096W), thiamine transporter TPC1: chromatin immunoprecipitation-chip, cellular response to heat
- TPO2 (YGR138C), spermine transporter: microarray RNA expression level
- VPS62 (YGR141W), Vps62p: chromatin immunoprecipitation-chip, cellular response to heat
- BTN2 (YGR142W), Btn2p: microarray RNA expression level
- RPL24B (YGR148C), 60S ribosomal protein eL24 RPL24B: chromatin immunoprecipitation-chip, cellular response to heat
- YGR161W-C, uncharacterized protein: chromatin immunoprecipitation-chip, cellular response to heat
- MSM1 (YGR171C), methionine--tRNA ligase MSM1: chromatin immunoprecipitation-chip, cellular response to heat
- YIP1 (YGR172C), transporter YIP1: chromatin immunoprecipitation-chip, cellular response to heat
- YGR174W-A, uncharacterized protein: chromatin immunoprecipitation-chip, cellular response to heat
- PBP1 (YGR178C), Pbp1p: chromatin immunoprecipitation-chip, cellular response to heat
- BUB1 (YGR188C), protein kinase BUB1: chromatin immunoprecipitation-chip, cellular response to heat
- ELP2 (YGR200C), Elongator subunit ELP2: chromatin immunoprecipitation-chip, cellular response to heat
- YTA7 (YGR270W), chromatin segregase YTA7: chromatin immunoprecipitation-chip, cellular response to heat
- UPA1 (YGR283C), putative methyltransferase: chromatin immunoprecipitation-chip, cellular response to heat
- YAP3 (YHL009C), Yap3p: chromatin immunoprecipitation-chip, cellular response to heat
- EFM1 (YHL039W), protein-lysine N-methyltransferase: chromatin immunoprecipitation-chip, cellular response to heat
- YHL042W, uncharacterized protein: chromatin immunoprecipitation-chip, cellular response to heat
- COS8 (YHL048W), Cos8p: chromatin immunoprecipitation-chip, cellular response to heat
- RPL27A (YHR010W), 60S ribosomal protein eL27 RPL27A: chromatin immunoprecipitation-chip, cellular response to heat
- FSH1 (YHR049W), putative serine hydrolase: chromatin immunoprecipitation-chip, cellular response to heat
- SMF2 (YHR050W), divalent metal ion transporter SMF2: chromatin immunoprecipitation-chip, cellular response to heat
- CUP1-1 (YHR053C), metallothionein CUP1-1: microarray RNA expression level
- CPR2 (YHR057C), peptidylprolyl isomerase CPR2: chromatin immunoprecipitation-chip, cellular response to heat
- ERG7 (YHR072W), lanosterol synthase ERG7: chromatin immunoprecipitation-chip, cellular response to heat
- TRA1 (YHR099W), histone acetyltransferase TRA1: chromatin immunoprecipitation-chip, cellular response to heat
- YPT35 (YHR105W), Ypt35p: chromatin immunoprecipitation-chip, cellular response to heat
- BZZ1 (YHR114W), Bzz1p: chromatin immunoprecipitation-chip, cellular response to heat
- CIA2 (YHR122W), iron-sulfur cluster assembly protein CIA2: chromatin immunoprecipitation-chip, cellular response to heat
- IGO2 (YHR132W-A), phosphatase regulator: chromatin immunoprecipitation-chip, cellular response to heat
- RPC10 (YHR143W-A), DNA-directed RNA polymerase core subunit RPC10: chromatin immunoprecipitation-chip, cellular response to heat
- MRPL6 (YHR147C), mitochondrial 54S ribosomal protein uL6m MRPL6: chromatin immunoprecipitation-chip, cellular response to heat
- SPO12 (YHR152W), Spo12p: chromatin immunoprecipitation-chip, cellular response to heat
- MPC2 (YHR162W), mitochondrial pyruvate carrier: chromatin immunoprecipitation-chip, cellular response to heat
- ATG7 (YHR171W), Atg7p: chromatin immunoprecipitation-chip, cellular response to heat
- OYE2 (YHR179W), NADPH dehydrogenase: chromatin immunoprecipitation-chip, cellular response to heat
- NBL1 (YHR199C-A), borealin: chromatin immunoprecipitation-chip, cellular response to heat
- RPN10 (YHR200W), proteasome regulatory particle base subunit RPN10: chromatin immunoprecipitation-chip, cellular response to heat
- YIL001W, uncharacterized protein: chromatin immunoprecipitation-chip, cellular response to heat
- BET1 (YIL004C), Bet1p: chromatin immunoprecipitation-chip, cellular response to heat
- HIS6 (YIL020C), 1-(5-phosphoribosyl)-5- ((5-phosphoribosylamino)methylideneamino)imidazole-4-carboxamide isomerase HIS6: chromatin immunoprecipitation-chip, cellular response to heat
- CST6 (YIL036W), Cst6p: chromatin immunoprecipitation-chip, cellular response to heat
- PRM2 (YIL037C), pheromone-regulated protein PRM2: chromatin immunoprecipitation-chip, cellular response to heat
- RPL34B (YIL052C), 60S ribosomal protein eL34 RPL34B: chromatin immunoprecipitation-chip, cellular response to heat
- ARC15 (YIL062C), Arc15p: chromatin immunoprecipitation-chip, cellular response to heat
- SDP1 (YIL113W), mitogen-activated protein kinase tyrosine protein phosphatase SDP1: chromatin immunoprecipitation-chip, cellular response to heat
- RPL16A (YIL133C), 60S ribosomal protein uL13 RPL16A: chromatin immunoprecipitation-chip, cellular response to heat
- YIR018C-A, uncharacterized protein: chromatin immunoprecipitation-chip, cellular response to heat
- YAP5 (YIR018W), Yap5p: chromatin immunoprecipitation-chip, cellular response to heat
- PRE3 (YJL001W), proteasome core particle subunit beta 1: chromatin immunoprecipitation-chip, cellular response to heat
- OST1 (YJL002C), dolichyl-diphosphooligosaccharide--protein glycotransferase subunit OST1: chromatin immunoprecipitation-chip, cellular response to heat
- SYS1 (YJL004C), Sys1p: chromatin immunoprecipitation-chip, cellular response to heat
- BBC1 (YJL020C), Bbc1p: chromatin immunoprecipitation-chip, cellular response to heat
- RNR2 (YJL026W), ribonucleotide-diphosphate reductase subunit RNR2: chromatin immunoprecipitation-chip, cellular response to heat
- YJL027C, uncharacterized protein: chromatin immunoprecipitation-chip, cellular response to heat
- AIM22 (YJL046W), putative lipoate--protein ligase: chromatin immunoprecipitation-chip, cellular response to heat
- YJL077W-B, uncharacterized protein: chromatin immunoprecipitation-chip, cellular response to heat
- EXO70 (YJL085W), GTP-Rho binding exocyst subunit EXO70: chromatin immunoprecipitation-chip, cellular response to heat
- TRL1 (YJL087C), tRNA ligase: chromatin immunoprecipitation-chip, cellular response to heat
- MRPL49 (YJL096W), mitochondrial 54S ribosomal protein bL21m MRPL49: chromatin immunoprecipitation-chip, cellular response to heat
- CHS6 (YJL099W), Chs6p: chromatin immunoprecipitation-chip, cellular response to heat
- MDV1 (YJL112W), Mdv1p: chromatin immunoprecipitation-chip, cellular response to heat
- LSM1 (YJL124C), Lsm1p: chromatin immunoprecipitation-chip, cellular response to heat
- RPA34 (YJL148W), DNA-directed RNA polymerase I subunit RPA34: chromatin immunoprecipitation-chip, cellular response to heat
- CIS3 (YJL158C), Cis3p: chromatin immunoprecipitation-chip, cellular response to heat
- OPT1 (YJL212C), oligopeptide transporter OPT1: chromatin immunoprecipitation-chip, cellular response to heat
- MHO1 (YJR008W), Mho1p: chromatin immunoprecipitation-chip, cellular response to heat
- POL32 (YJR043C), DNA polymerase delta subunit POL32: chromatin immunoprecipitation-chip, cellular response to heat
- CDC8 (YJR057W), bifunctional thymidylate/uridylate kinase: chromatin immunoprecipitation-chip, cellular response to heat
- MNN14 (YJR061W), Mnn14p: chromatin immunoprecipitation-chip, cellular response to heat

Regulator: UGA3
Regulator gene: YDL170W, Uga3p
